The mitogen-activated protein kinase (MAPK) pathway induces the activity of OsWRKY30 during drought stress
WRKY Proteins: Signaling and Regulation of Expression during Abiotic Stress Responses. Aditya Banerjee, et al. ScientificWorldJournal. 2015;2015:807560. PMC4387944, Figure 1

The mitogen-activated protein kinase (MAPK) pathway induces the activity of OsWRKY30 during drought stress. Stress signals are sensed via a transmembrane receptor, which with the help of some unknown molecules and adaptor proteins activates the MPK/MAPK pathway. This leads to the phosphorylation and activation of the MPK3. MPK3 phosphorylates the target Ser residue in the SP motif of OsWRKY30 and activates the same. The activated WRKY protein then undergoes a conformational change which favourably allows it to bind to the W-box of its target gene to induce transcription. The protein product encoded by the target gene probably helps the plant system in combating the drought stress.

Candidate Homo sapiens genes, from OCR of the figure and alias matching: MAP2K4, MAP2K6, MAP2K5, MAP2K7, MAP2K3
